Pathway: GMP biosynthesis via salvage pathway
Organism: Mycobacterium avium

Class: Purine metabolism

Sub-pathway: GMP from guanine
Step 1 of 1: Hypoxanthine-guanine phosphoribosyltransferase, gene hpt, UniProt P96794, EC 2.4.2.8
  hypoxanthine + 5-phospho-alpha-D-ribose 1-diphosphate => IMP + diphosphate [RHEA:17973]
  guanine + 5-phospho-alpha-D-ribose 1-diphosphate => GMP + diphosphate [RHEA:25424]
  Cofactors: Mg(2+)
  Location: Cytoplasm
  Function: Purine salvage pathway enzyme that catalyzes the transfer of the ribosyl-5-phosphate group from 5-phospho-alpha-D-ribose 1-diphosphate (PRPP) to the N9 position of the 6-oxopurines hypoxanthine and guanine to form the corresponding ribonucleotides IMP (inosine 5'-monophosphate) and GMP (guanosine 5'-monophosphate), with the release of PPi.
  Evidence for the pathway: by similarity
